Pathway figure: CoQ10biosynthetic pathway with eight known biosynthetic enzymes denoted as COQ1–COQ8
Paper: A Mutation in Para-Hydroxybenzoate-Polyprenyl Transferase (COQ2) Causes Primary Coenzyme Q10 Deficiency. Catarina Quinzii, et al. Am J Hum Genet. 2006 Feb;78(2):345-349. PMC1380241, F1
Text mining of the figure suggests these Homo sapiens genes: COQ2, COQ3, COQ6, COQ5, COQ7

Caption: CoQ10biosynthetic pathway with eight known biosynthetic enzymes denoted as COQ1–COQ8. COQ2, decaprenyl-4-hydroxybenzoate transferase, mediates the conjugation of the benzoquinone ring with the decaprenyl side chain.
